Automatic matches of the figure's words to Homo sapiens gene names (unchecked): APP, F10, IDH1, CNR1, AURKB, PRKD1, PGR, ABL1, CRHR1, EPHX2, PTAFR, CDC25A, INCENP, ITK, S1PR1, SYK, PFKFB3, TTK, PSENEN, PSEN2, DRD2, PTPN1, TOP1, AURKA, PDE10A, CHUK, IKBKB, GRM2, AN, MALL, F2R, CNR2, CDK2, NCSTN, NPC1L1, ACHE, RORC, SHBG, PTPRE, POLE, ACP1, NR1H3, AR, HMGCR, SLC6A4, CCND1, BCHE, FNTA, GC, PTPN2, PYGL, EGFR, JAK2, FABP4, FAAH, MAPK14, FABP3, PIM3, PPARD, MDM2, VDR, SPHK2, OPRK1, TERT, G6PD, CA1, ABCB1, CTSL, ATP12A, SCD, TYMS, SPHK1, CAT, CA4, BRAF, AKT3, CYP2C9, FNTB, PRKCH, CYP1A1, PPARA
Automatic matches of the figure's words to Mus musculus gene names (unchecked): App, F10, Idh1, Cnr1, Aurkb, Prkd1, Pgr, Abl1, Crhr1, Ephx2, Ptafr, Cdc25a, Incenp, Itk, S1pr1, Syk, Pfkfb3, Ttk, Psenen, Psen2, Drd2, Ptpn1, Top1, Aurka, Pde10a, Chuk, Ikbkb, Grm2, Mall, F2r, Cnr2, Cdk2, Ncstn, Npc1l1, Ache, Rorc, Shbg, Ptpre, Pole, Acp1, Nr1h3, Ar, Hmgcr, Slc6a4, Ccnd1, Bche, Fnta, Gc, Ptpn2, Pygl, Egfr, Jak2, Fabp4, Faah, Mapk14, Fabp3, Pim3, Ppard, Mdm2, Vdr, Sphk2, Oprk1, Tert, Ctsl, Atp12a, Tyms, Sphk1, Cat, Braf, Akt3, Fntb, Prkch, Cyp1a1, pr, Ppara, sho

Caption: The network pharmacological analysis between soyasapogenol B and soyasapogenol C. (A) Target network prediction of SSB and SSC; (B) the Venn diagram of the targets of SSB–SSC; (C) Protein–protein interactions of the overlapped targets between SSB and SSC; (D) The enriched KEGG pathways of the overlapped targets between SSB-SSC using g: Profiler. Numbering represents 1—Kinase activity; 2—Protein kinase activity; 3—Lipid binding; 4—Kinase binding; 5—Lipid metabolic process; 6—Lipid biosynthetic process; 7—Regulation of lipid metabolic process; 8—Lipid catabolic process; 9—PPARα signaling pathway; 10—AMPK signaling pathway.
Paper: Soyasapogenol C from Fermented Soybean (Glycine Max) Acting as a Novel AMPK/PPARα Dual Activator Ameliorates Hepatic Steatosis: A Novel SANDA Methodology. Radha Arulkumar, et al. Int J Mol Sci. 2022 May;23(10):5468. PMC9141180, F2
Pathway figure: Soyasapogenol C from Fermented Soybean (Glycine Max) Acting as a Novel AMPK/PPARA Dual Activator Ameliorates Hepatic Steatosis: A Novel SANDA Methodology
